Pseudoalteromonas Clade with Remarkable Biosynthetic Potential
A Pseudoalteromonas Clade with Remarkable Biosynthetic Potential. Rocky Chau, et al. Appl Environ Microbiol. 2021 Mar;87(6):e02604-20. PMC8105009, F3

Biosynthetic pathway for the production of alterochromide A in HM-SA03. Tyrosine is converted to coumaric acid by tyrosine ammonia lyase (TAL) and undergoes malonyl extension and is reduced to form the starter unit (R) for further NRPS-mediated biosynthesis.
